Curated chemical-gene interactions, Comparative Toxicogenomics Database
Organism: Oryctolagus cuniculus

Interactions in context:
- the compound inhibits the reaction [Paraoxon results in decreased activity of ACHE protein] (PMID 20971170)

Compound: asoxime chloride (MeSH C022870)
